Organism: Cupriavidus necator (strain ATCC 17699 / DSM 428 / KCTC 22496 / NCIMB 10442 / H16 / Stanier 337) (Ralstonia eutropha)

Sub-pathway: CO(2) and NH(3) from urea (urease route)
Step 1 of 1: Urease subunit gamma, gene ureA (H16_A1081), UniProt O30334, EC 3.5.1.5
  urea + 2 H2O + H(+) = hydrogencarbonate + 2 NH4(+) [RHEA:20557]
  Location: Cytoplasm
  Evidence for the pathway: by sequence model
Step 1 of 1: Urease subunit beta, gene ureB (H16_A1083), UniProt Q0KCP7, EC 3.5.1.5
  urea + 2 H2O + H(+) = hydrogencarbonate + 2 NH4(+) [RHEA:20557]
  Location: Cytoplasm
  Evidence for the pathway: by sequence model
Step 1 of 1: Urease subunit alpha, gene ureC (H16_A1084), UniProt Q0KCP6, EC 3.5.1.5
  urea + 2 H2O + H(+) = hydrogencarbonate + 2 NH4(+) [RHEA:20557]
  Cofactors: Ni cation
  Location: Cytoplasm
  Evidence for the pathway: by sequence model

Pathway: urea degradation (nitrogen metabolism) in Cupriavidus necator (strain ATCC 17699 / DSM 428 / KCTC 22496 / NCIMB 10442 / H16 / Stanier 337) (Ralstonia eutropha).
